Organism: Homo sapiens
Modification: phosphorylation

Substrates and sites (the sources may list a subunit or partner of the modifying enzyme):
AP2M1: Thr156 [PhosphoSite, REACH; PMID 32792513]

Enzyme: BMP2K
Protein name: BMP-2-inducible protein kinase